ZNF319 (Homo sapiens): relations recorded in Comparative Toxicogenomics Database
Pathway Commons computed the links between genes from records about chemicals. Many just mean that two genes share a chemical or a treatment in the cited papers.

ZNF319 is affected by 2-methylcholine [PMID 21179406]; CGP 52608 [PMID 28238834]; N(alpha)-methyl-L-tryptophan [PMID 31054353]; atrazine [PMID 22378314]; cisplatin [PMID 19561079]; copper(II) sulfate [PMID 19549813]; disodium selenite [PMID 18175754]; ethyl methanesulfonate [PMID 23649840]; iron dichloride [PMID 35984750]; methyl methanesulfonate [PMID 23649840]; sunitinib [PMID 31533062]; valproic acid [PMID 25979313, 28001369, 29154799].
ZNF319 is in a complex with RORA.